Compound: cis-2,3-Dihydroxy-2,3-dihydro-p-cumate
KEGG compound C06579
Also called: cis-5,6-Dihydroxy-4-isopropylcyclohexa-1,3-dienecarboxylate; (2R,3S)-2,3-Dihydroxy-2,3-dihydro-p-cumate

Properties
* Formula: C10H14O4
* Exact mass: 198.0892
* Mol weight: 198.22

Reactions
* cis-2,3-Dihydroxy-2,3-dihydro-p-cumate + NAD+ <=> 2,3-Dihydroxy-p-cumate + NADH + H+ (R05240, EC 1.3.1.58)
* p-Cumate + Oxygen + NADH + H+ <=> cis-2,3-Dihydroxy-2,3-dihydro-p-cumate + NAD+ (R05247, EC 1.14.12.25)

Pathways
* Xylene degradation (map00622)
* Metabolic pathways (map01100)
* Microbial metabolism in diverse environments (map01120)
* Degradation of aromatic compounds (map01220)

Modules
* Cumate degradation, p-cumate => 2-oxopent-4-enoate + 2-methylpropanoate (M00539)

Cross-references
* PubChem: 8808
* ChEBI: 18242
* J-GLOBAL: J2.374.143A
